IscR regulon
Acinetobacter sp. ADP1, RegPrecise 3

Biological process: Iron-sulfur cluster biogenesis
Effector: Iron-sulfur cluster redox state
Regulator family: Rrf2
Regulator locus tag: ACIAD1405
Regulog: IscR - Moraxellaceae
Regulator type: Transcription factor
Regulation mode: activator (repressor)
Size: 7 genes in 1 operons
Method: comparative genomics reconstruction; positions are relative to the first gene's start codon

Regulated operons:
- iscR-iscS-iscU-iscA-hscB-hscA-fdx. Site: AAACTTGACTATTTTAGTCAGGATT at -96 (score 8). Genes: iscR (ACIAD1405): Iron-sulfur cluster regulator IscR; iscS (ACIAD1404): Cysteine desulfurase (EC 2.8.1.7), IscS subfamily; iscU (ACIAD1403): Iron-sulfur cluster assembly scaffold protein IscU; iscA (ACIAD1402): Iron binding protein IscA for iron-sulfur cluster assembly; hscB (ACIAD1400): Chaperone protein HscB; hscA (ACIAD1399): Chaperone protein HscA; fdx (ACIAD1398): ferredoxin, 2Fe-2S type, ISC system.
